Pathway figure: Metabolic pathway maps of changes in metabolite concentration induced by endophyte colonization in timothy shoots (A) and roots (B) after 4 weeks (H1) and 8 weeks (H2) under WW or DRY conditions
Paper: Alleviation of Drought Stress and Metabolic Changes in Timothy (Phleum pratense L.) Colonized with Bacillus subtilis B26. François Gagné-Bourque, et al. Front Plant Sci. 2016;7:584. PMC4854170, F7

Caption: Metabolic pathway maps of changes in metabolite concentration induced by endophyte colonization in timothy shoots (A) and roots (B) after 4 weeks (H1) and 8 weeks (H2) under WW or DRY conditions. Variable relative concentrations (increased, decreased or no change in response to endophytes) are coded using a color based on the means of scaled and centered OPLS regression coefficients from 4 biological replications. Dashed arrows symbolize a multistep and solid arrows a one-step reactions (for abbreviations consult the legend of Figure ).
